MNXR193689: reaction in the MetaNetX namespace

Reaction: UDP + beta-D-Gal-(1->3)-beta-D-GalNAc-(1->4)-alpha-D-Gal-(1->3)-alpha-D-GalNAc-PP-Und + H(+) = UDP-alpha-D-galactose + beta-D-GalNAc-(1->4)-alpha-D-Gal-(1->3)-alpha-D-GalNAc-PP-Und
Mass and charge balanced.
Compounds:
- UDP (MNXM1102128; chebi:58223), C9H11N2O12P2, charge -3, SMILES O=C1C=CN([C@@H]2O[C@H](COP(=O)([O-])OP(=O)([O-])[O-])[C@@H](O)[C@H]2O)C(=O)N1
- beta-D-Gal-(1->3)-beta-D-GalNAc-(1->4)-alpha-D-Gal-(1->3)-alpha-D-GalNAc-PP-Und (MNXM1132745; metacycM:CPD-24111), C83H136N2O27P2, charge -2, SMILES CC(=O)N[C@H]1[C@H](O[C@@H]2[C@H](O)[C@@H](O)[C@@H](O[C@H]3[C@@H](O)[C@@H](CO)O[C@H](OP(=O)([O-])OP(=O)([O-])OC/C=C(/C)CC/C=C(/C)CC/C=C(/C)CC/C=C(/C)CC/C=C(/C)CC/C=C(/C)CC/C=C(/C)CC/C=C(/C)CC/C=C(\C)CC/C=C(\C)CCC=C(C)C)[C@@H]3NC(C)=O)O[C@@H]2CO)O[C@H](CO)[C@H](O)[C@@H]1O[C@@H]1O[C@H](CO)[C@H](O)[C@H](O)[C@H]1O
- H(+) (MNXM1; mnx:PROTON), H, charge 1, SMILES [H+]
- UDP-alpha-D-galactose (MNXM1104754; chebi:66914), C15H22N2O17P2, charge -2, SMILES O=C1C=CN([C@@H]2O[C@H](COP(=O)([O-])OP(=O)([O-])O[C@H]3O[C@H](CO)[C@H](O)[C@H](O)[C@H]3O)[C@@H](O)[C@H]2O)C(=O)N1
- beta-D-GalNAc-(1->4)-alpha-D-Gal-(1->3)-alpha-D-GalNAc-PP-Und (MNXM1132744; metacycM:CPD-24110), C77H126N2O22P2, charge -2, SMILES CC(=O)N[C@H]1[C@H](O[C@@H]2[C@H](O)[C@@H](O)[C@@H](O[C@H]3[C@@H](O)[C@@H](CO)O[C@H](OP(=O)([O-])OP(=O)([O-])OC/C=C(/C)CC/C=C(/C)CC/C=C(/C)CC/C=C(/C)CC/C=C(/C)CC/C=C(/C)CC/C=C(/C)CC/C=C(/C)CC/C=C(\C)CC/C=C(\C)CCC=C(C)C)[C@@H]3NC(C)=O)O[C@@H]2CO)O[C@H](CO)[C@H](O)[C@@H]1O
EC numbers: 2.4.1

The same reaction in each source database:
- MetaCyc RXN-22138: UDP-alpha-D-galactose + beta-D-GalNAc-(1->4)-alpha-D-Gal-(1->3)-alpha-D-GalNAc-PP-Und => UDP + beta-D-Gal-(1->3)-beta-D-GalNAc-(1->4)-alpha-D-Gal-(1->3)-alpha-D-GalNAc-PP-Und + H+
